PathWhiz transport with no transporter recorded (Rattus norvegicus)

PE(16:0/22:5(4Z,7Z,10Z,13Z,16Z)): Endoplasmic Reticulum Membrane => Mitochondrial membrane
PC(16:0/22:5(4Z,7Z,10Z,13Z,16Z)): Endoplasmic Reticulum Membrane <=> Mitochondrial membrane
PE(16:0/22:5(7Z,10Z,13Z,16Z,19Z)): Mitochondrial Inner Membrane => Mitochondrial membrane
PE(16:0/22:5(7Z,10Z,13Z,16Z,19Z)): Endoplasmic Reticulum Membrane => Mitochondrial membrane
PC(16:0/22:5(7Z,10Z,13Z,16Z,19Z)): Endoplasmic Reticulum Membrane <=> Mitochondrial membrane
PE(16:0/22:6(4Z,7Z,10Z,13Z,16Z,19Z)): Mitochondrial Inner Membrane => Mitochondrial membrane
PE(16:0/22:6(4Z,7Z,10Z,13Z,16Z,19Z)): Endoplasmic Reticulum Membrane => Mitochondrial membrane
PC(16:0/22:6(4Z,7Z,10Z,13Z,16Z,19Z)): Endoplasmic Reticulum Membrane <=> Mitochondrial membrane
PE(16:0/24:0): Mitochondrial Inner Membrane => Mitochondrial membrane
PE(16:0/24:0): Endoplasmic Reticulum Membrane => Mitochondrial membrane
PC(16:0/24:0): Endoplasmic Reticulum Membrane <=> Mitochondrial membrane
PE(16:0/24:1(15Z)): Mitochondrial Inner Membrane => Mitochondrial membrane
PE(16:0/24:1(15Z)): Endoplasmic Reticulum Membrane => Mitochondrial membrane
PC(16:0/24:1(15Z)): Endoplasmic Reticulum Membrane <=> Mitochondrial membrane
PE(16:1(9Z)/16:1(9Z)): Mitochondrial Inner Membrane => Mitochondrial membrane
PE(16:1(9Z)/16:1(9Z)): Endoplasmic Reticulum Membrane => Mitochondrial membrane
PC(16:1(9Z)/16:1(9Z)): Endoplasmic Reticulum Membrane <=> Mitochondrial membrane
PE(16:1(9Z)/18:0): Mitochondrial Inner Membrane => Mitochondrial membrane
PE(16:1(9Z)/18:0): Endoplasmic Reticulum Membrane => Mitochondrial membrane
PC(16:1(9Z)/18:0): Endoplasmic Reticulum Membrane <=> Mitochondrial membrane
PE(16:1(9Z)/18:1(11Z)): Mitochondrial Inner Membrane => Mitochondrial membrane
PE(16:1(9Z)/18:1(11Z)): Endoplasmic Reticulum Membrane => Mitochondrial membrane
PC(16:1(9Z)/18:1(11Z)): Endoplasmic Reticulum Membrane <=> Mitochondrial membrane
PE(16:1(9Z)/18:1(9Z)): Mitochondrial Inner Membrane => Mitochondrial membrane
PE(16:1(9Z)/18:1(9Z)): Endoplasmic Reticulum Membrane => Mitochondrial membrane
PC(16:1(9Z)/18:1(9Z)): Endoplasmic Reticulum Membrane <=> Mitochondrial membrane
PE(16:1(9Z)/18:2(9Z,12Z)): Mitochondrial Inner Membrane => Mitochondrial membrane
PE(16:1(9Z)/18:2(9Z,12Z)): Endoplasmic Reticulum Membrane => Mitochondrial membrane
PC(16:1(9Z)/18:2(9Z,12Z)): Endoplasmic Reticulum Membrane <=> Mitochondrial membrane
PE(16:1(9Z)/18:3(6Z,9Z,12Z)): Mitochondrial Inner Membrane => Mitochondrial membrane
PE(16:1(9Z)/18:3(6Z,9Z,12Z)): Endoplasmic Reticulum Membrane => Mitochondrial membrane
PC(16:1(9Z)/18:3(6Z,9Z,12Z)): Endoplasmic Reticulum Membrane <=> Mitochondrial membrane
PE(16:1(9Z)/18:3(9Z,12Z,15Z)): Mitochondrial Inner Membrane => Mitochondrial membrane
PE(16:1(9Z)/18:3(9Z,12Z,15Z)): Endoplasmic Reticulum Membrane => Mitochondrial membrane
PC(16:1(9Z)/18:3(9Z,12Z,15Z)): Endoplasmic Reticulum Membrane <=> Mitochondrial membrane
PE(16:1(9Z)/18:4(6Z,9Z,12Z,15Z)): Mitochondrial Inner Membrane => Mitochondrial membrane
PE(16:1(9Z)/18:4(6Z,9Z,12Z,15Z)): Endoplasmic Reticulum Membrane => Mitochondrial membrane
PC(16:1(9Z)/18:4(6Z,9Z,12Z,15Z)): Endoplasmic Reticulum Membrane <=> Mitochondrial membrane
PE(16:1(9Z)/20:0): Mitochondrial Inner Membrane => Mitochondrial membrane
PE(16:1(9Z)/20:0): Endoplasmic Reticulum Membrane => Mitochondrial membrane
PC(16:1(9Z)/20:0): Endoplasmic Reticulum Membrane <=> Mitochondrial membrane
PE(16:1(9Z)/20:1(11Z)): Mitochondrial Inner Membrane => Mitochondrial membrane
PE(16:1(9Z)/20:1(11Z)): Endoplasmic Reticulum Membrane => Mitochondrial membrane
PC(16:1(9Z)/20:1(11Z)): Endoplasmic Reticulum Membrane <=> Mitochondrial membrane
PE(16:1(9Z)/20:2(11Z,14Z)): Mitochondrial Inner Membrane => Mitochondrial membrane
PE(16:1(9Z)/20:2(11Z,14Z)): Endoplasmic Reticulum Membrane => Mitochondrial membrane
PC(16:1(9Z)/20:2(11Z,14Z)): Endoplasmic Reticulum Membrane <=> Mitochondrial membrane
PE(16:1(9Z)/20:3(5Z,8Z,11Z)): Mitochondrial Inner Membrane => Mitochondrial membrane
PE(16:1(9Z)/20:3(5Z,8Z,11Z)): Endoplasmic Reticulum Membrane => Mitochondrial membrane
PC(16:1(9Z)/20:3(5Z,8Z,11Z)): Endoplasmic Reticulum Membrane <=> Mitochondrial membrane
PE(16:1(9Z)/20:3(8Z,11Z,14Z)): Mitochondrial Inner Membrane => Mitochondrial membrane
PE(16:1(9Z)/20:3(8Z,11Z,14Z)): Endoplasmic Reticulum Membrane => Mitochondrial membrane
PC(16:1(9Z)/20:3(8Z,11Z,14Z)): Endoplasmic Reticulum Membrane <=> Mitochondrial membrane
PE(16:1(9Z)/20:4(5Z,8Z,11Z,14Z)): Mitochondrial Inner Membrane => Mitochondrial membrane
PE(16:1(9Z)/20:4(5Z,8Z,11Z,14Z)): Endoplasmic Reticulum Membrane => Mitochondrial membrane
PC(16:1(9Z)/20:4(5Z,8Z,11Z,14Z)): Endoplasmic Reticulum Membrane <=> Mitochondrial membrane
PE(16:1(9Z)/20:4(8Z,11Z,14Z,17Z)): Mitochondrial Inner Membrane => Mitochondrial membrane
PE(16:1(9Z)/20:4(8Z,11Z,14Z,17Z)): Endoplasmic Reticulum Membrane => Mitochondrial membrane
PC(16:1(9Z)/20:4(8Z,11Z,14Z,17Z)): Endoplasmic Reticulum Membrane <=> Mitochondrial membrane
PE(16:1(9Z)/20:5(5Z,8Z,11Z,14Z,17Z)): Mitochondrial Inner Membrane => Mitochondrial membrane
PE(16:1(9Z)/20:5(5Z,8Z,11Z,14Z,17Z)): Endoplasmic Reticulum Membrane => Mitochondrial membrane
PC(16:1(9Z)/20:5(5Z,8Z,11Z,14Z,17Z)): Endoplasmic Reticulum Membrane <=> Mitochondrial membrane
PE(16:1(9Z)/22:0): Mitochondrial Inner Membrane => Mitochondrial membrane
PE(16:1(9Z)/22:0): Endoplasmic Reticulum Membrane => Mitochondrial membrane
PC(16:1(9Z)/22:0): Endoplasmic Reticulum Membrane <=> Mitochondrial membrane
PE(16:1(9Z)/22:1(13Z)): Mitochondrial Inner Membrane => Mitochondrial membrane
PE(16:1(9Z)/22:1(13Z)): Endoplasmic Reticulum Membrane => Mitochondrial membrane
PC(16:1(9Z)/22:1(13Z)): Endoplasmic Reticulum Membrane <=> Mitochondrial membrane
PE(16:1(9Z)/22:2(13Z,16Z)): Mitochondrial Inner Membrane => Mitochondrial membrane
PE(16:1(9Z)/22:2(13Z,16Z)): Endoplasmic Reticulum Membrane => Mitochondrial membrane
PC(16:1(9Z)/22:2(13Z,16Z)): Endoplasmic Reticulum Membrane <=> Mitochondrial membrane
PE(16:1(9Z)/22:4(7Z,10Z,13Z,16Z)): Mitochondrial Inner Membrane => Mitochondrial membrane
PE(16:1(9Z)/22:4(7Z,10Z,13Z,16Z)): Endoplasmic Reticulum Membrane => Mitochondrial membrane
PC(16:1(9Z)/22:4(7Z,10Z,13Z,16Z)): Endoplasmic Reticulum Membrane <=> Mitochondrial membrane
PE(16:1(9Z)/22:5(4Z,7Z,10Z,13Z,16Z)): Mitochondrial Inner Membrane => Mitochondrial membrane
PE(16:1(9Z)/22:5(4Z,7Z,10Z,13Z,16Z)): Endoplasmic Reticulum Membrane => Mitochondrial membrane
PC(16:1(9Z)/22:5(4Z,7Z,10Z,13Z,16Z)): Endoplasmic Reticulum Membrane <=> Mitochondrial membrane
PE(16:1(9Z)/22:5(7Z,10Z,13Z,16Z,19Z)): Mitochondrial Inner Membrane => Mitochondrial membrane
PE(16:1(9Z)/22:5(7Z,10Z,13Z,16Z,19Z)): Endoplasmic Reticulum Membrane => Mitochondrial membrane
PC(16:1(9Z)/22:5(7Z,10Z,13Z,16Z,19Z)): Endoplasmic Reticulum Membrane <=> Mitochondrial membrane
PE(16:1(9Z)/22:6(4Z,7Z,10Z,13Z,16Z,19Z)): Mitochondrial Inner Membrane => Mitochondrial membrane
PE(16:1(9Z)/22:6(4Z,7Z,10Z,13Z,16Z,19Z)): Endoplasmic Reticulum Membrane => Mitochondrial membrane
PC(16:1(9Z)/22:6(4Z,7Z,10Z,13Z,16Z,19Z)): Endoplasmic Reticulum Membrane <=> Mitochondrial membrane
PE(16:1(9Z)/24:0): Mitochondrial Inner Membrane => Mitochondrial membrane
PE(16:1(9Z)/24:0): Endoplasmic Reticulum Membrane => Mitochondrial membrane
PC(16:1(9Z)/24:0): Endoplasmic Reticulum Membrane <=> Mitochondrial membrane
PE(16:1(9Z)/24:1(15Z)): Mitochondrial Inner Membrane => Mitochondrial membrane
PE(16:1(9Z)/24:1(15Z)): Endoplasmic Reticulum Membrane => Mitochondrial membrane
PC(16:1(9Z)/24:1(15Z)): Endoplasmic Reticulum Membrane <=> Mitochondrial membrane
PE(18:0/18:0): Mitochondrial Inner Membrane => Mitochondrial membrane
PE(18:0/18:0): Endoplasmic Reticulum Membrane => Mitochondrial membrane
PC(18:0/18:0): Endoplasmic Reticulum Membrane <=> Mitochondrial membrane
PE(18:0/18:1(11Z)): Mitochondrial Inner Membrane => Mitochondrial membrane
PE(18:0/18:1(11Z)): Endoplasmic Reticulum Membrane => Mitochondrial membrane
PC(18:0/18:1(11Z)): Endoplasmic Reticulum Membrane <=> Mitochondrial membrane
PE(18:0/18:1(9Z)): Mitochondrial Inner Membrane => Mitochondrial membrane
PE(18:0/18:1(9Z)): Endoplasmic Reticulum Membrane => Mitochondrial membrane
PC(18:0/18:1(9Z)): Endoplasmic Reticulum Membrane <=> Mitochondrial membrane
PE(18:0/18:2(9Z,12Z)): Mitochondrial Inner Membrane => Mitochondrial membrane
PE(18:0/18:2(9Z,12Z)): Endoplasmic Reticulum Membrane => Mitochondrial membrane
PC(18:0/18:2(9Z,12Z)): Endoplasmic Reticulum Membrane <=> Mitochondrial membrane
PE(18:0/18:3(6Z,9Z,12Z)): Mitochondrial Inner Membrane => Mitochondrial membrane
PE(18:0/18:3(6Z,9Z,12Z)): Endoplasmic Reticulum Membrane => Mitochondrial membrane
PC(18:0/18:3(6Z,9Z,12Z)): Endoplasmic Reticulum Membrane <=> Mitochondrial membrane
PE(18:0/18:3(9Z,12Z,15Z)): Mitochondrial Inner Membrane => Mitochondrial membrane